Caption: Role of Cav2.2 in ascending pain pathway: Pain signals originating from peripheral C and Aδ afferent fibers evoke Cav2.2-mediated synaptic vesicle release of neurotransmitters such as glutamate, substance P, and CGRP which activate spinal neurons, altering sensory excitability and leading to pain sensations. Direct block of Cav2.2 channels by ω-conotoxins from cone snail venoms stops the link between the origin of pain and the transmission of pain sensation to the brain, because it decreases excessive calcium signalling during hyperactive excitation. Figure adapted from Zamponi et al. [].
Paper: Venom Peptides as a Rich Source of Cav2.2 Channel Blockers. Silmara R. Sousa, et al. Toxins (Basel). 2013 Feb;5(2):286-314. PMC3640536, F2
Pathway figure: Venom Peptides as a Rich Source of Cav2.2 Channel Blockers
